Pathway figure: DHODH inhibition triggers ferroptosis by downregulating key proteins in the mevalonate pathway in neuroblastoma
Paper: DHODH Blockade Induces Ferroptosis in Neuroblastoma by Modulating the Mevalonate Pathway. Jui-Chia Shir, et al. Mol Cell Proteomics. 2025 Jul;24(7). PMC12275935, F8
Automatic matches of the figure's words to Homo sapiens gene names (unchecked): HMGCS1, HMGCR, SQLE, FDFT1, DHODH

Caption: DHODH inhibition triggers ferroptosis by downregulating key proteins in the mevalonate pathway in neuroblastoma. Our results demonstrate that DHODH inhibition disrupts the activity of the mevalonate pathway in neuroblastoma cells, leading to ferroptosis. Moreover, DHODH inhibition reduces cholesterol production as a downstream product of the mevalonate pathway, resulting in decreased lipid droplet formation and further promoting ferroptosis
